EC 3.2.1.78: mannan endo-1,4-beta-mannosidase (BRENDA) (part 6 of 7)
Reaction: Manbeta(1-4)Manbeta(1-4)Manbeta(1-4)Manbeta(1-4)Man + H2O = Manbeta(1-4)Manbeta(1-4)Man + Manbeta(1-4)Man

Xia, W.; Lu, H.; Xia, M.; Cui, Y.; Bai, Y.; Qian, L.; Shi, P.; Luo, H.; Yao, B. A novel glycoside hydrolase family 113 endo-beta-1,4-mannanase from Alicyclobacillus sp. strain A4 and insight into the substrate recognition and catalytic mechanism of this family (2016), Appl. Environ. Microbiol., 82, 2718-2727 .
Organisms: Alicyclobacillus sp. A4
Protein: W5R5D2
Substrates and products: galactomannan + H2O -> ?; glucomannan + H2O -> mannobiose + mannotriose (high activity); guar gum + H2O -> mannose + mannobiose + mannotriose; guar gum + H2O -> ? (highest activity with a mannose to galactose ratio of 79:21); ivory nut mannan + H2O -> ? (moderate activity); konjac flour + H2O -> ? (high activity); locust bean gum + H2O -> ?; mannohexaose + H2O -> ?; mannopentaose + H2O -> ?; mannotetraose + H2O -> mannobiose + mannotriose + mannopentaose; no activity with mannotriose, barley beta-glucan, birchwood xylan, and carboxymethyl cellulose
Metals and ions: Co2+ (moderate activation at 1 mM)
Activators (+): 2-mercaptoethanol (moderate activation at 1 mM)
Inhibitors (-): Ag+ (strong inhibition at 1 mM); Cu2+ (strong inhibition at 1 mM); SDS (strong inhibition at 1 mM)
kcat/KM: 0.48 mM-1 s-1 for Mannotriose (mutant enzyme C143A, at pH 6.0 and 50°C); 1.3 mM-1 s-1 for Mannotriose (mutant enzyme N90A, at pH 6.0 and 50°C); 3.54 mM-1 s-1 for Mannotriose (mutant enzyme W13F, at pH 6.0 and 50°C); 6.54 mM-1 s-1 for Mannotriose (wild type enzyme, at pH 6.0 and 50°C); 6.98 mM-1 s-1 for Mannotetraose (mutant enzyme C143A, at pH 6.0 and 50°C); 7.6 mM-1 s-1 for Mannotriose (mutant enzyme Y292A, at pH 6.0 and 50°C); 11.37 mM-1 s-1 for Mannotetraose (mutant enzyme N90A, at pH 6.0 and 50°C); 14.8 mM-1 s-1 for Mannotetraose (mutant enzyme W13F, at pH 6.0 and 50°C); 16.49 mM-1 s-1 for mannohexaose (mutant enzyme C143A, at pH 6.0 and 50°C); 20.34 mM-1 s-1 for Mannopentaose (mutant enzyme N90A, at pH 6.0 and 50°C); 21.21 mM-1 s-1 for mannohexaose (mutant enzyme Y292A, at pH 6.0 and 50°C); 29.58 mM-1 s-1 for Mannopentaose (mutant enzyme C143A, at pH 6.0 and 50°C); 29.7 mM-1 s-1 for Mannotetraose (wild type enzyme, at pH 6.0 and 50°C); 30.36 mM-1 s-1 for Mannopentaose (mutant enzyme Y292A, at pH 6.0 and 50°C); 31.42 mM-1 s-1 for mannohexaose (mutant enzyme N90A, at pH 6.0 and 50°C); 45.63 mM-1 s-1 for Mannotetraose (mutant enzyme Y292A, at pH 6.0 and 50°C); 54.48 mM-1 s-1 for Mannopentaose (mutant enzyme W13F, at pH 6.0 and 50°C); 72.7 mM-1 s-1 for Mannopentaose (wild type enzyme, at pH 6.0 and 50°C); 73.76 mM-1 s-1 for mannohexaose (mutant enzyme W13F, at pH 6.0 and 50°C); 75.7 mM-1 s-1 for Mannotetraose (wild type enzyme, at pH 6.0 and 50°C)
Post-translational modification: glycoprotein
Variants: C143A (the mutant shows reduced activity compared to the wild type enzyme); N90A (the mutant shows reduced activity compared to the wild type enzyme); R97A (inactive); W13A (inactive); W13F (the mutant shows reduced activity compared to the wild type enzyme); W274A (inactive); W96A (inactive); Y196A (inactive); Y292A (the mutant shows increased activity with mannotriose and mannotetraose and about 50% reduced activity with mannopentaose and mannohexaose compared to the wild type enzyme)
Subunits: x * 39000, SDS-PAGE; x * 39200, calculated from amino acid sequence
pH optimum: 6
pH range: 5-8 (more than 50% activity between pH 5.0 and 8.0)
Temperature optimum: 55 °C
Temperature range: 40-60 °C (more than 50% activity between 40 and 60°C)
pI: 5.2 (calculated from amino acid sequence)
pH stability: 5-10 (the enzyme is stable over a pH range from 5.0 to 10.0 for 1 h, since it retains more than 60% of the initial activity after incubation without substrate at 37°C for 1 h)
Thermal stability: 40-60 °C (the enzyme maintains thermostability with 80% activity remaining at 40°C after 1 h and 60% activity remaining at 50°C after 1 h. When incubated at 60°C without substrate, the enzyme loses activity rapidly (about 25% residual activity after 10 min, no activity after 30 min))
Cloning: expressed in Escherichia coli BL21(DE3) cells
Purification: Ni2+-NTA column chromatography
Names used: endo-beta-1,4-mannanase; Man113A

Sakai, K.; Mochizuki, M.; Yamada, M.; Shinzawa, Y.; Minezawa, M.; Kimoto, S.; Murata, S.; Kaneko, Y.; Ishihara, S.; Jindou, S.; Kobayashi, T.; Kato, M.; Shimizu, M. Biochemical characterization of thermostable beta-1,4-mannanase belonging to the glycoside hydrolase family 134 from Aspergillus oryzae (2017), Appl. Microbiol. Biotechnol., 101, 3237-3245 .
Organisms: Aspergillus oryzae
Natural substrates and products: beta-galactomannan + H2O -> mannobiose + mannotriose + mannotetraose (the catalytic efficiency of the enzyme is 6.8fold higher toward galactomannan from locust bean gum, than toward galactomannan from guar gum, but similar toward galactomannan from locust bean gum and glucomannan from konjac flour); beta-glucomannan + H2O -> mannobiose + mannotriose + mannotetraose (the catalytic efficiency of the enzyme is 6.8fold higher toward galactomannan from locust bean gum, than toward galactomannan from guar gum, but similar toward galactomannan from locust bean gum and glucomannan from konjac flour)
Substrates and products: guar gum + H2O -> ? (galactose-mannose ratio of 2:3); konjac flour + H2O -> ?; locust bean gum + H2O -> ? (galactose-mannose ratio of 1:4); mannohexaose + H2O -> mannobiose + mannotriose + mannotetraose; mannopentaose + H2O -> mannobiose + mannotriose; no activity with mannobiose, mannotriose, and mannotetraose; tara gum + H2O -> ? (galactose-mannose ratio of 1:3)
Metals and ions: Mn2+ (about 2.0fold increase of activity at 20 mM); Co2+, Ni2+, Ca2+, and Mg2+ do not affect the activity of the enzyme; Zn2+ (about 1.4fold increase of activity at 20 mM)
Inhibitors (-): Cu2+ (72% inhibition at 20 mM); ethanol (about 60% residual activity at 20% (v/v)); Fe2+ (38% inhibition at 20 mM); Isopropanol (about 60% residual activity at 20% (v/v)); methanol (about 60% residual activity at 20% (v/v)); EDTA does not affect the activity of the enzyme; SDS (about 45% residual activity at 10% (w/v)); TritonX-100 (about 40% residual activity at 10% (v/v)); Tween-20 (about 50% residual activity at 10% (v/v))
kcat: 290 s-1 for guar gum (at pH 6.0 and 30°C); 520 s-1 for tara gum (at pH 6.0 and 30°C); 580 s-1 for locust bean gum (at pH 6.0 and 30°C); 620 s-1 for konjac flour (at pH 6.0 and 30°C)
Post-translational modification: glycoprotein
Subunits: x * 19000, SDS-PAGE
pH optimum: 6
Temperature optimum: 30 °C
pH stability: 5-10 (after incubation for 90 min at 30°C at pHs ranging from 5.0 to 10.0, the enzyme retains more than 75% of its maximal activity)
Thermal stability: 70-90 °C (after incubation at 70°C for 120 min, the enzyme activity toward glucomannan decreases to 50% of the maximal activity at 30°C. After incubation at 70°C for 120 min, the activity of the enzyme toward glucomannan decreases to 50% of the maximal activity at 30°C. The activity of the enzyme toward mannohexaose decreases to 73% after incubation at 70°C for 60 min. Further increases of temperature to 80 and 90°C for 60 min result in 70 and 26% of the enzyme activity remaining, respectively)
Organic solvents: the enzyme activity is unaffected by up to 20% (v/v) acetone
Cloning: expressed in Pichia pastoris
Purification: HiTrap Q column chromatography and Superose 6 column chromatography
Names used: beta-1,4-mannanase; Man134A

Liu, J.; Basit, A.; Miao, T.; Zheng, F.; Yu, H.; Wang, Y.; Jiang, W.; Cao, Y. Secretory expression of beta-mannanase in Saccharomyces cerevisiae and its high efficiency for hydrolysis of mannans to mannooligosaccharides (2018), Appl. Microbiol. Biotechnol., 102, 10027-10041 .
Organisms: Aspergillus sulphureus, Aspergillus sulphureus CGMCC0608
Substrates and products: konjac glucomannan + H2O -> mannose + mannobiose + mannotriose + mannotetraose + mannopentaose + mannohexaose [Aspergillus sulphureus, Aspergillus sulphureus CGMCC0608]; locust bean gum galactomannan + H2O -> mannose + mannobiose + mannotriose + mannotetraose + mannopentaose + mannohexaose [Aspergillus sulphureus, Aspergillus sulphureus CGMCC0608]
Post-translational modification: glycoprotein (the enzyme has three N-glycosylation sites (N173, N242, N313) and two O-glycosylation sites (S5, S334)) [Aspergillus sulphureus]
pH optimum: 3.2 [Aspergillus sulphureus]
pH range: 2-7 (more than 80% of enzyme activity is retained in the pH range 2.0-7.0) [Aspergillus sulphureus]
Temperature optimum: 60 °C [Aspergillus sulphureus]
Temperature range: 30-70 °C (more than 50% activity between 30 and 70°C) [Aspergillus sulphureus]
Thermal stability: 40-60 °C (the enzyme remains stable for 12 h at 40°C and exhibits about 30% activity after 2 h at 50°C. The enzyme shows no activity at 60°C) [Aspergillus sulphureus]
Cloning: expressed in Saccharomyces cerevisiae strain BY4741 [Aspergillus sulphureus]
Names used: Beta-mannanase [Aspergillus sulphureus]

Chauhan, P.; Jaiswar, S. Molecular dynamic simulation studies of bacterial thermostable mannanase unwinding the enzymatic catalysis (2017), Biocatal. Agricult. Biotechnol., 9, 41-47 .
Organisms: Niallia nealsonii, Niallia nealsonii PN-11
Protein: T1Z249 [Niallia nealsonii, Niallia nealsonii PN-11]
Natural substrates and products: guar gum + H2O -> mannose + mannobiose + mannotriose [Niallia nealsonii, Niallia nealsonii PN-11]
Metals and ions: Co2+ (activates) [Niallia nealsonii]; Mg2+ (activates) [Niallia nealsonii]; Ni2+ (activates) [Niallia nealsonii]; Zn2+ (activates) [Niallia nealsonii]
Localisation: extracellular [Niallia nealsonii]
Post-translational modification: glycoprotein [Niallia nealsonii]
Subunits: monomer (1 * 50000, SDS-PAGE) [Niallia nealsonii]
pH optimum: 8.8 [Niallia nealsonii]
Temperature optimum: 65 °C [Niallia nealsonii]
pH stability: 5-10 (the enzyme is highly stable between pH 5.0-10.0 for 3 h) [Niallia nealsonii]
Thermal stability: 60 °C (the enzyme is completely stable at 60°C for 3 h) [Niallia nealsonii]
Names used: Beta-mannanase [Niallia nealsonii]; endo-1,4-beta-D-mannanase [Niallia nealsonii]

Yu, S.; Li, Z.; Wang, Y.; Chen, W.; Fu, L.; Tang, W.; Chen, C.; Liu, Y.; Zhang, X.; Ma, L. High-level expression and characterization of a thermophilic beta-mannanase from Aspergillus niger in Pichia pastoris (2015), Biotechnol. Lett., 37, 1853-1859 .
Organisms: Aspergillus niger, Aspergillus niger CBS 513.88
Protein: manA (A2QKT4) [Aspergillus niger, Aspergillus niger CBS 513.88]
Substrates and products: guar gum + H2O -> mannobiose + mannotriose + mannose [Aspergillus niger, Aspergillus niger CBS 513.88]; konjaku flour + H2O -> mannobiose + mannotriose + mannose [Aspergillus niger, Aspergillus niger CBS 513.88]; locust bean gum + H2O -> mannotriose + ? [Aspergillus niger, Aspergillus niger CBS 513.88]
Post-translational modification: glycoprotein [Aspergillus niger]
Subunits: x * 45000, SDS-PAGE [Aspergillus niger]
pH optimum: 4.5 [Aspergillus niger]
Temperature optimum: 80 °C [Aspergillus niger]
pH stability: 1.5-11 (the enzyme is stable over the pH range 1.5-11.0. The enzyme retains 84 % of its activity at 50°C for 12 h in the pH range 3.5-9.0) [Aspergillus niger]
Thermal stability: 50-85 °C (the enzyme retains 60% activity at 80°C for 2 h and almost full enzyme activity remains after 4 h at 50°C. The enzyme retains 52 % enzyme activity at 85°C after 15 min) [Aspergillus niger]
Cloning: expressed in Pichia pastoris strain GS115 [Aspergillus niger]
Purification: Ni-NTA resin column chromatography [Aspergillus niger]
Names used: Beta-mannanase [Aspergillus niger]; Man [Aspergillus niger]; MAN-P [Aspergillus niger]; mannan endo-1,4-beta-mannosidase [Aspergillus niger]

Kim, D.Y.; Chung, C.W.; Cho, H.Y.; Rhee, Y.H.; Shin, D.H.; Son, K.H.; Park, H.Y. Biocatalytic characterization of an endo-beta-1,4-mannanase produced by Paenibacillus sp. strain HY-8 (2017), Biotechnol. Lett., 39, 149-155 .
Organisms: Paenibacillus sp. HY-8
Substrates and products: guar gum + H2O -> ?; ivory nut mannan + H2O -> mannose + mannobiose + mannotriose + mannotetraose + mannopentaose + mannohexaose; locust bean gum + H2O -> mannose + mannobiose + mannotriose + mannotetraose + mannopentaose + mannohexaose; mannobiose + H2O -> mannose + mannobiose (degradation of mannobiose yields a mixture of mannose (16.6 %) and mannobiose (83.4 %)); mannopentaose + H2O -> mannose + mannobiose + mannotriose + mannotetraose + mannopentaose (degradation of mannopentaose yields a mixture of mannose (3.1 %), mannobiose (11.2 %), mannotriose (41.1%), mannotetraose (21.7%), and mannopentaose (22.9%)); mannotetraose + H2O -> mannose + mannobiose + mannotriose + mannotetraose (degradation of mannotetraose yields a mixture of mannose (2.4 %), mannobiose (9.5 %) and mannotriose (62.3%) and mannotetraose (25.8%)); mannotriose + H2O -> mannose + mannobiose + mannotriose (degradation of mannotriose yields a mixture of mannose (2.8 %), mannobiose (11.8 %) and mannotriose (85.4%)); no activity with carboxymethyl cellulose, soluble starch, birchwood xylan, and pectin
Metals and ions: Ba2+ (activates); Ca2+ (activates); Co2+ (1.3fold increase of activity at 1 mM); Mn2+ (1.3fold increase of activity at 1 mM); the stimulatory or inhibitory effect of divalent cations (each 1 mM) including Ni2+, Zn2+, and Sn2+ on the locust bean gum-degrading activity of the enzyme is negligible
Activators (+): N-ethylmaleimide; Sodium azide; Triton X-100
Inhibitors (-): Cu2+ (28% inhibition at 5 mM); EDTA (28% inhibition at 5 mM); Hg2+ (complete inhibition at 1 mM); N-bromosuccinimide (complete inhibition at 5 mM)
Post-translational modification: glycoprotein
Subunits: x * 32000, SDS-PAGE
pH optimum: 7
Temperature optimum: 55 °C
pH stability: 4.5-9.5 (the enzyme maintains over 85 % of its original biocatalytic activity toward locust bean gum after pre-incubation for 1 h from pH 4.5 to 9.5)
Thermal stability: 37-60 °C (the enzyme shows 100%, 80%, 50%, 20% and no activity after 1 h at 37°C, 45°C, 50°C, 55°C, and 60°C, respectively)
Purification: CM-Sepharose resin column chromatography and Superdex 200 gel filtration
Names used: endo-beta-1,4-mannanase; ManP

Song, J.; Kim, S.Y.; Kim, D.H.; Lee, Y.S.; Sim, J.S.; Hahn, B.S.; Lee, C.M. Characterization of an inhibitor-resistant endo-1,4-beta-mannanase from the gut microflora metagenome of Hermetia illucens (2018), Biotechnol. Lett., 40, 1377-1387 .
Organisms: insect gut metagenome
Protein: A0A1W6DZL1
Substrates and products: beta-1,4-mannan + H2O -> ?; guar gum galactomannan + H2O -> ?; konjac glucomannan + H2O -> ?; locust bean gum galactomannan + H2O -> ? (highest activity); no activity with 4-nitrophenyl beta-D-mannopyranoside
Metals and ions: not affected by Mg2+, Ca2+, Ni2+, and Cd2+; Zn2+ (about 105% activity at 1 mM)
Activators (+): 2-mercaptoethanol (about 110% activity at 100 mM); dithiothreitol (about 105% activity at 100 mM)
Inhibitors (-): acetonitrile (about 55% residual activity at 10% (w/v)); Benzene (complete inhibition at 10% (w/v)); chloroform (complete inhibition at 10% (w/v)); Co2+ (about 90% residual activity at 1 mM); CTAB (complete inhibition at 10% (v/v)); Cyclohexane (about 5% residual activity at 10% (w/v)); Fe2+ (about 35% residual activity at 1 mM); Hg2+ (complete inhibition at 1 mM); Mn2+ (about 93% residual activity at 1 mM); EDTA has no effect on enzyme activity; n-butanol (complete inhibition at 10% (w/v)); n-Heptanol (about 5% residual activity at 10% (w/v)); n-hexane (about 5% residual activity at 10% (w/v)); n-Hexanol (about 5% residual activity at 10% (w/v)); n-Pentanol (about 10% residual activity at 10% (w/v)); SDS (complete inhibition at 10% (w/v)); Toluene (about 5% residual activity at 10% (w/v)); Triton X-100 (about 55% residual activity at 10% (v/v)); Tween 20 (about 60% residual activity at 10% (v/v)); Tween 40 (about 58% residual activity at 10% (v/v)); Tween 80 (about 61% residual activity at 10% (v/v)); Urea (about 70% residual activity at 100 mM)
Post-translational modification: glycoprotein
Subunits: x * 46000, SDS-PAGE
pH optimum: 6.5
Temperature optimum: 55 °C
Temperature range: 45-60 °C (more than 60% activity between 45 and 60°C)
pH stability: 5-9.5 (long-term (15 h) pre-exposure to acidic and alkaline conditions (pH 5.0-9.5 at 4°C) does not significantly affect enzymatic function, and at least 65% residual activity is retained)
Thermal stability: 45-55 °C (below 45°C, the recombinant enzyme remains stable with 95% glycosyl hydrolase activity for 1 h, but quickly loses this function above 55°C)
Organic solvents: Acetone (the enzyme activity remains stable in the presence of 10% (v/v)); dimethyl formamide (the enzyme activity remains stable in the presence of 10% (v/v)); dimethyl sulfoxide (the enzyme activity remains stable in the presence of 10% (v/v)); Ethanol (the enzyme activity remains stable in the presence of 10% (v/v)); Methanol (the enzyme activity remains stable in the presence of 10% (v/v)); propanol (the enzyme activity remains stable in the presence of 10% (v/v))
Cloning: expressed in Escherichia coli BL21(DE3) cells
Purification: TALON metal affinity resin column chromatography
Names used: endo-1,4-beta-mannanase; ManEM17

Morrill, J.; Kulcinskaja, E.; Sulewska, A.M.; Lahtinen, S.; Stalbrand, H.; Svensson, B.; Abou Hachem, M. The GH5 1,4-beta-mannanase from Bifidobacterium animalis subsp. lactis Bl-04 possesses a low-affinity mannan-binding module and highlights the diversity of mannanolytic enzymes (2015), BMC Biochem., 16, 26 .
Organisms: Bifidobacterium animalis subsp. lactis, Bifidobacterium animalis subsp. lactis Bl-04
Substrates and products: insoluble mannan + H2O -> mannotriose + mannotetraose + mannopentaose [Bifidobacterium animalis subsp. lactis, Bifidobacterium animalis subsp. lactis Bl-04]; konjac glucomannan + H2O -> ? (highest activity) [Bifidobacterium animalis subsp. lactis, Bifidobacterium animalis subsp. lactis Bl-04]; locust bean galactomannan + H2O -> mannotriose + mannotetraose + mannopentaose [Bifidobacterium animalis subsp. lactis, Bifidobacterium animalis subsp. lactis Bl-04]; low-viscosity locust bean galactomannan + H2O -> ? [Bifidobacterium animalis subsp. lactis]; mannopentaose + H2O -> mannobiose + mannotriose + mannotetraose [Bifidobacterium animalis subsp. lactis]; mannotetraose + H2O -> ? [Bifidobacterium animalis subsp. lactis, Bifidobacterium animalis subsp. lactis Bl-04]; the enzyme displays no activity towards mannotriose, Avicel and guar gum [Bifidobacterium animalis subsp. lactis, Bifidobacterium animalis subsp. lactis Bl-04]
kcat: 97 s-1 for Mannopentaose (at pH 6.0 and 37°C) [Bifidobacterium animalis subsp. lactis]; 1828 s-1 for low-viscosity locust bean galactomannan (at pH 6.0 and 37°C) [Bifidobacterium animalis subsp. lactis]
Post-translational modification: glycoprotein [Bifidobacterium animalis subsp. lactis]
pH optimum: 6 [Bifidobacterium animalis subsp. lactis]
Temperature optimum: 55 °C [Bifidobacterium animalis subsp. lactis]
Thermal stability: 55.9 °C (unfolding temperature) [Bifidobacterium animalis subsp. lactis]
Storage: 4°C, 10 mM HEPES, 4 days, no loss of activity at pH 8.0, 75% loss of activity at pH 6.0 [Bifidobacterium animalis subsp. lactis]
Cloning: expressed in Escherichia coli BL21 (DE3) cells [Bifidobacterium animalis subsp. lactis]
Purification: HisTrap column chromatography and Superdex G75 gel filtration [Bifidobacterium animalis subsp. lactis]
Names used: 1,4-beta-mannanase [Bifidobacterium animalis subsp. lactis]; Man5_8 [Bifidobacterium animalis subsp. lactis]

Nadaroglu, H.; Sonmez, Z. Purification of an endo-beta 1,4-mannanase from Clitocybe geotropa and immobilization on chitosan-coated magnetite nanoparticles Application for fruit juices (2016), Dig. J. Nanomater. Biostruct., 11, 685-697 .
Organisms: Infundibulicybe geotropa
Substrates and products: casein + H2O -> ?; cellulose + H2O -> ?; locust bean gum + H2O -> mannose + ? (highest activity); pectin + H2O -> ?; sodium phytate + H2O -> ?; starch + H2O -> ?
Metals and ions: Ca2+ (133.4% activity at 5 mM); Cu2+ (187.9% activity at 1 mM); Fe2+ (118.2% activity at 5 mM); Hg2+ (454.6% activity at 5 mM); Mg2+ (109% activity at 1 mM)
Inhibitors (-): Mg2+ (89.7% residual activity at 5 mM); Zn2+ (90.9% residual activity at 5 mM)
Specific activity: 0.475 µmol/min/mg (crude extract, at pH 5.0 and 50°C); 83.81 µmol/min/mg (after 178.4fold purification, at pH 5.0 and 50°C)
Post-translational modification: glycoprotein
Subunits: x * 39500, SDS-PAGE
pH optimum: 5
pH range: 3.5-8 (the immobilized enzyme exhibits more than 50% activity between pH 3.5 and 8.0); 4-6.5 (the free enzyme exhibits more than 50% activity between pH 4.0 and 6.5)
Temperature optimum: 50 °C (free enzyme); 60 °C (immobilized enzyme)
Stability: the activity of enzyme immobilized onto chitosan coated magnetic nanoparticles is lost 21.4% after 10 cycles of reuse
Purification: ammonium sulfate precipitation, DEAE-Sephadex column chromatography, and Sephacryl S-200 gel filtration
Application: food industry (the enzyme is used for clarification of fruit juices such as grape, peach, orange and pomegranate juices)
Names used: endo-beta 1,4-mannanase; mannan endo-1.4-beta-D-mannosidase

Ueda, M.; Hirano, Y.; Fukuhara, H.; Naka, Y.; Nakazawa, M.; Sakamoto, T.; Ogata, Y.; Tamada, T. Gene cloning, expression, and X-ray crystallographic analysis of a beta-mannanase from Eisenia fetida (2018), Enzyme Microb. Technol., 117, 15-22 .
Organisms: Eisenia fetida
Protein: A0A3B6UEQ6
Substrates and products: beta-1,4-mannan + H2O -> mannobiose + mannotriose; guar gum + H2O -> ? (12.2% activity compared to locust bean gum); konjac powder + H2O -> ? (33.5% activity compared to locust bean gum); locust bean gum + H2O -> ? (100% activity); mannohexaose + H2O -> mannotriose + mannotetraose + mannopentaose + mannobiose; mannopentaose + H2O -> mannotriose + mannobiose + mannotetraose; mannotetraose + H2O -> mannotriose + mannobiose; no activity with mannotriose, mannobiose, starch, carboxy methylcellulose, and birchwood xylan
Post-translational modification: glycoprotein
Subunits: x * 39000, SDS-PAGE
pH optimum: 5.5
Temperature optimum: 60 °C
Temperature range: 40-80 °C (about 40% activity at 40°C, about 65% activity at 50°C, 100% activity at 60°C, about 90% activity at 70°C, about 25% activity at 80°C)
pH stability: 6-10 (the enzyme activity is most stable at pH 6.0-10.0)
Thermal stability: 10-50 °C (the enzyme retains 100% activity after 30 min at 10-50°C, at 60°C the activity drops to about 50%)
Crystal structure: hanging drop vapor diffusion method, using 1 M ammonium citrate, 15% (v/v) isopropanol, and 0.1M Tris-HCl (pH 8.5)
Cloning: expressed in Pichia pastoris nGS115 cells
Purification: ammonium sulfate precipitation, HisTrap column chromatography, HiTrap DEAE column chromatography, and Superdex 75 gel filtration
Names used: Beta-mannanase; endo-1,4-beta-mannanase; Man

Nadaroglu, H.; Adiguzel, G.; Adiguzel, A.; Sonmez, Z. A thermostable-endo-beta-(1,4)-mannanase from Pediococcus acidilactici (M17) purification, characterization and its application in fruit juice clarification (2017), Eur. Food Res. Technol., 243, 193-201 .
Organisms: Pediococcus acidilactici, Pediococcus acidilactici M17
Substrates and products: locust bean gum + H2O -> ? [Pediococcus acidilactici, Pediococcus acidilactici M17]
Metals and ions: Ca2+ (activates) [Pediococcus acidilactici]; Co2+ (activates) [Pediococcus acidilactici]; Cu2+ (activates) [Pediococcus acidilactici]; Mn2+ (activates) [Pediococcus acidilactici]; Zn2+ (activates) [Pediococcus acidilactici]
KM: 0.592 mM for locust bean gum (pH and temperature not specified in the publication) [Pediococcus acidilactici]
Post-translational modification: glycoprotein [Pediococcus acidilactici]
Subunits: monomer (1 * 38000, SDS-PAGE) [Pediococcus acidilactici]
Molecular weight: 38000 Da (gel filtration) [Pediococcus acidilactici]
Purification: ammonium sulfate precipitation, DEAE-cellulose column chromatography and Sephacryl S200 gel filtration [Pediococcus acidilactici]
Application: food industry (the purified enzyme is used to clarify some fruit juices like orange, grape fruit and apple juices) [Pediococcus acidilactici]
Names used: endo-beta-(1,4)-mannanase [Pediococcus acidilactici]

Panwar, D.; Kaira, G.S.; Kapoor, M. Cross-linked enzyme aggregates (CLEAs) and magnetic nanocomposite grafted CLEAs of GH26 endo-beta-1,4-mannanase Improved activity, stability and reusability (2017), Int. J. Biol. Macromol., 105, 1289-1299 .
Organisms: Bacillus sp. CFR1601
Protein: A0A0A1E3J1
Substrates and products: locust bean gum + H2O -> mannobiose + mannotriose + mannotetraose
Post-translational modification: glycoprotein
Thermal stability: 70-85 °C (the free enzyme retains 42.5% residual activity after 35 min at 70-75°C. The half-lives of the free enzyme at 70, 75, 80 and 85°C are 138.6, 77, 24.7 and 25.6 min, respectively)
Stability: enzyme immobilization using cross-linked aggregated form (MB-C) and chitosan magnetic nanocomposites of MB-C leads to 73.2% higher activity (pH 4.0-9.0), up to 95.6% higher stability (pH 3.0-10.0, 9 h incubation at room temperature), up to 15°C higher optimal temperature, higher stability (up to 83%) in the presence of solvents and up to 1.62fold higher deactivation energy, as compared to the free enzyme. Immobilized enzymes are able to repeatedly hydrolyze locust bean gum till 12 cycles
Cloning: expressed in Escherichia coli BL21 (DE3) cells
Purification: phenyl Sepharose column chromatography
Names used: endo-beta-1,4-mannanase; ManB-1601

Sakai, K.; Kimoto, S.; Shinzawa, Y.; Minezawa, M.; Suzuki, K.; Jindou, S.; Kato, M.; Shimizu, M. Characterization of pH-tolerant and thermostable GH 134 beta-1,4-mannanase SsGH134 possessing carbohydrate binding module 10 from Streptomyces sp. NRRL B-24484 (2018), J. Biosci. Bioeng., 125, 287-294 .
Organisms: Streptomyces sp. NRRL B-24484
Substrates and products: galactomannan + H2O -> ?; glucomannan + H2O -> ? (highest activity)
Inhibitors (-): not influenced by Triton X-100 and Tween-20 (10% (v/v); SDS (the enzyme shows about 45% activity in the presence of 10% (w/v) SDS)
kcat: 120 s-1 for galactomannan (at pH 5.0 and 40°C); 340 s-1 for glucomannan (at pH 5.0 and 40°C)
Post-translational modification: glycoprotein
pH optimum: 5
pH range: 4-6.5 (maximally active between pH 4.0 and 6.5)
Temperature optimum: 40 °C
pH stability: 3-10 (the enzyme retains more than 80% of the maximum activity after 90 min at 30°C within a pH range of 3.0-10.0)
Thermal stability: 100 °C (the enzyme shows 30% and 60% of the maximal activity after an incubation at 100°C for 120 min and 80°C for 60 min, respectively)
Stability: although deleting carbohydrate binding module 10 increases the catalytic efficiency, its disruption decreases the pH, solvent and detergent stability of the enzyme
Organic solvents: Acetone (the enzyme retains 100% activity in the presence of 20% (v/v) acetone); Ethanol (the enzyme retains about 85% activity in the presence of 20% (v/v) ethanol); isopropanol (the enzyme retains about 65% activity in the presence of 20% (v/v) isopropanol); Methanol (the enzyme retains about 80% activity in the presence of 20% (v/v) methanol)
Cloning: expressed in Escherichia coli BL21 CodonPlus(DE3) cells
Purification: nickel-nitrilotriacetic acid agarose column chromatography and HiTrap Q column chromatography
Names used: GH 134 beta-1,4-mannanase; GH134

Chai, S.; Abu Bakar, F.; Mahadi, N.; Murad, A. A thermotolerant endo-1,4-beta-mannanase from Trichoderma virens UKM1 Cloning, recombinant expression and characterization (2016), J. Mol. Catal. B, 125, 49-57 .
Organisms: Trichoderma virens, Trichoderma virens UKM1
Protein: A0A0N9LQI1 [Trichoderma virens, Trichoderma virens UKM1]
Substrates and products: konjac glucomannan + H2O -> ? [Trichoderma virens, Trichoderma virens UKM1]; locust bean gum + H2O -> ? [Trichoderma virens, Trichoderma virens UKM1]
Post-translational modification: glycoprotein [Trichoderma virens]
Subunits: x * 65000-70000, His6-tagged enzyme, SDS-PAGE [Trichoderma virens]
pH optimum: 5 [Trichoderma virens]
Temperature optimum: 70 °C [Trichoderma virens]
Temperature range: 70-80 °C (the enzyme shows 70% of its maximum activity at 80°C) [Trichoderma virens]
pH stability: 3-9 (the enzyme has a wide pH stability range of pH 3.0-9.0) [Trichoderma virens]
Thermal stability: 20-70 °C (the enzyme shows good stability along 20-65°C and retains more than 60% of its activity for up to 1 h at 60°C. The enzyme has a half-life of 26 min at 70°C) [Trichoderma virens]
Cloning: expressed in Pichia pastoris X33 cells [Trichoderma virens]
Names used: endo-1,4-beta-mannanase [Trichoderma virens]; Man [Trichoderma virens]

Zhou, C.; Xue, Y.; Ma, Y. Characterization and high-efficiency secreted expression in Bacillus subtilis of a thermo-alkaline beta-mannanase from an alkaliphilic Bacillus clausii strain S10 (2018), Microb. Cell Fact., 17, 124 .
Organisms: Alkalihalobacillus clausii, Alkalihalobacillus clausii S10
Substrates and products: guar gum + H2O -> ? (18.1% activity compared to konjac glucomannan) [Alkalihalobacillus clausii, Alkalihalobacillus clausii S10]; konjac glucomannan + H2O -> ? (100% activity) [Alkalihalobacillus clausii, Alkalihalobacillus clausii S10]; locust bean gum + H2O -> ? (88.2% activity compared to konjac glucomannan) [Alkalihalobacillus clausii, Alkalihalobacillus clausii S10]; mannotetraose + H2O -> ? [Alkalihalobacillus clausii, Alkalihalobacillus clausii S10]; the enzyme shows no activity towards carboxymethyl cellulose, xylan, glucan, pectin, chitin, soluble starch, or alpha-1,6-linked yeast mannan. Also, the enzyme shows no activity on 4-nitrophenyl beta- and alpha-mannosides, beta- and alpha-galactosides, and beta- and alpha-glucosides [Alkalihalobacillus clausii, Alkalihalobacillus clausii S10]; sesbania gum + H2O -> ? (26% activity compared to konjac glucomannan) [Alkalihalobacillus clausii]
Metals and ions: Ca2+ (112.3% activity at 1 mM) [Alkalihalobacillus clausii]; Mg2+ (108.4% activity at 1 mM) [Alkalihalobacillus clausii]; Rb+ (105.7% activity at 1 mM) [Alkalihalobacillus clausii]
Activators (+): EDTA (144% activity at 1 mM) [Alkalihalobacillus clausii]; SDS (106.2% activity at 1% (w/v)) [Alkalihalobacillus clausii]; Urea (122.7% activity at 5 mM) [Alkalihalobacillus clausii]
Inhibitors (-): Ag+ (complete inhibition at 1 mM) [Alkalihalobacillus clausii]; Co2+ (32% residual activity at 1 mM) [Alkalihalobacillus clausii]; Cu2+ (75.1% residual activity at 1 mM) [Alkalihalobacillus clausii]; Fe2+ (1.5% residual activity at 1 mM) [Alkalihalobacillus clausii]; Fe3+ (complete inhibition at 1 mM) [Alkalihalobacillus clausii]; guanidine hydrochloride (20.5% residual activity at 1 mM) [Alkalihalobacillus clausii]; Hg2+ (complete inhibition at 1 mM) [Alkalihalobacillus clausii]; Mn2+ (44.8% residual activity at 1 mM) [Alkalihalobacillus clausii]; Ni2+ (22.1% residual activity at 1 mM) [Alkalihalobacillus clausii]; Pb2+ (1.0% residual activity at 1 mM) [Alkalihalobacillus clausii]; Zn2+ (1.1% residual activity at 1 mM) [Alkalihalobacillus clausii]
kcat: 109.9 s-1 for guar gum (at pH 9.5 and 75°C) [Alkalihalobacillus clausii]; 164.7 s-1 for sesbania gum (at pH 9.5 and 75°C) [Alkalihalobacillus clausii]; 1238.9 s-1 for konjac glucomannan (at pH 9.5 and 75°C) [Alkalihalobacillus clausii]; 1376.1 s-1 for locust bean gum (at pH 9.5 and 75°C) [Alkalihalobacillus clausii]
Post-translational modification: glycoprotein [Alkalihalobacillus clausii]
Subunits: x * 34000, SDS-PAGE [Alkalihalobacillus clausii]; x * 34300, calculated from amino acid sequence [Alkalihalobacillus clausii]
pH optimum: 9.5 [Alkalihalobacillus clausii]
pH range: 5-11 (more than 50% activity is retained at pH range 5.0-10.0, while there are 32.5% and 34.1% of relative activity at pH 6.0 and 11.0, respectively) [Alkalihalobacillus clausii]
Temperature optimum: 75 °C [Alkalihalobacillus clausii]
pI: 4.6 (calculated from amino acid sequence) [Alkalihalobacillus clausii]
pH stability: 6-11.5 (the enzyme is stable over an alkaline pH range from 6.0 to 11.5, in which more than 55% of the original enzyme activity is retained after 6 h at 30°C. The residual activity declines when the pH values are lower than 5.5 or higher than 11.5, and 20.5% and 25.8% of original activity is retained after pretreatment at pH 5.0 and 12.0, respectively) [Alkalihalobacillus clausii]
Thermal stability: 70 °C (the enzyme exhibits god thermal stability at temperatures up to 70°C) [Alkalihalobacillus clausii]
Cloning: expressed in Escherichia coli BL21(DE3) cells and Bacillus subtilis WB600 cells [Alkalihalobacillus clausii]
Purification: Ni-NTA column chromatography [Alkalihalobacillus clausii]
Names used: Beta-mannanase [Alkalihalobacillus clausii]; ManA [Alkalihalobacillus clausii]